Novel targets for the treatment and palliation of gastrointestinal neuroendocrine tumors
Novel targets for the treatment and palliation of gastrointestinal neuroendocrine tumors. Scott N. Pinchot, et al. Curr Opin Investig Drugs. ;9(6):576-582. PMC2905744, F1

Notch1 is a transmembrane receptor that is activated by proteolytic cleavage following ligand binding. The Notch1 intracellular domain (NICD) translocates into the nucleus where it forms a complex with CBF1 and other proteins to activate gene transcription.

Possible Homo sapiens genes, matched automatically to the figure's text: NOTCH1, HES1, NFKB1, RBPJ
